MNXR133717: penicillin amidase

Reaction: amoxicillin + H2O = 6-aminopenicillanate + D-4-hydroxyphenylglycine
Mass and charge balanced.
Compounds:
- amoxicillin (MNXM152240; chebi:2676), C16H19N3O5S, charge 0, SMILES CC1(C)S[C@@H]2[C@H](NC(=O)[C@H](N)C3=CC=C(O)C=C3)C(=O)N2[C@H]1C(=O)O
- H2O (WATER; mnx:WATER), H2O, charge 0, SMILES [H]O[H]
- 6-aminopenicillanate (MNXM2495; chebi:57869), C8H12N2O3S, charge 0, SMILES CC1(C)S[C@@H]2[C@H]([NH3+])C(=O)N2[C@H]1C(=O)[O-]
- D-4-hydroxyphenylglycine (MNXM4544; chebi:57475), C8H9NO3, charge 0, SMILES [NH3+][C@@H](C(=O)[O-])C1=CC=C(O)C=C1
EC numbers: 3.5.1.11 (penicillin amidase)

The same reaction in each source database:
- SABIO-RK 8142: H2O + Amoxicillin = 6-Aminopenicillanate + D-4-Hydroxyphenylglycine
